SGMS2 (Homo sapiens): relations recorded in HumanCyc
These relations were computed from reaction records, so a cited paper may support only one of the underlying steps.

SGMS2 catalyses a step that follows the step catalysed by CEPT1 [PMID 10191259]; CHPT1; ENPP7 [PMID 4339164, 4817756, 9520418, 10823942, 12566438, 12885774 and 6 more]; LPCAT1; LPCAT2; LPCAT3; LPCAT4; SMPD1; SMPD2 [PMID 4339164, 4817756, 9520418, 10823942, 12566438, 12885774 and 6 more]; SMPD3 [PMID 4339164, 4817756, 9520418, 10823942, 12566438, 12885774 and 6 more]; SMPD4 [PMID 16517606].
SGMS2 catalyses a step that precedes the step catalysed by ABCB1 [PMID 8898203]; AGK; CEPT1 [PMID 10191259]; DAGLA [PMID 4339164, 4817756, 10348910, 14610053, 14685263, 17449912 and 4 more]; DAGLB [PMID 4339164, 4817756, 10348910, 14610053, 14685263, 17449912 and 4 more]; DGAT1; DGAT2; DGKA [PMID 2175712, 4339164, 4817756, 8626548, 11080611, 14685263 and 5 more]; DGKB [PMID 2175712, 4339164, 4817756, 8626548, 11080611, 14685263 and 5 more]; DGKD [PMID 2175712, 4339164, 4817756, 8626548, 11080611, 14685263 and 5 more]; DGKE [PMID 2175712, 4339164, 4817756, 8626548, 11080611, 14685263 and 5 more]; DGKG [PMID 2175712, 4339164, 4817756, 8626548, 11080611, 14685263 and 5 more]; DGKH [PMID 2175712, 4339164, 4817756, 8626548, 11080611, 14685263 and 5 more]; DGKI [PMID 2175712, 4339164, 4817756, 8626548, 11080611, 14685263 and 5 more]; DGKK [PMID 2175712, 4339164, 4817756, 8626548, 11080611, 14685263 and 5 more]; DGKQ [PMID 2175712, 4339164, 4817756, 8626548, 11080611, 14685263 and 5 more]; DGKZ [PMID 2175712, 4339164, 4817756, 8626548, 11080611, 14685263 and 5 more]; ENPP7; LIPE [PMID 8812477]; MOGAT1; MOGAT3; SELENOI [PMID 17132865]; SMPD1; SMPD2; SMPD3.
SGMS2 catalyses a step that precedes the step catalysed by SMPD4 [PMID 16517606].
SGMS2 controls consumption of 1,2-diacyl-sn-glycero-3-phosphocholine(1+); ceramide.
SGMS2 controls production of 1,2-diacyl-sn-glycerol [PMID 4339164, 4817756, 14685263, 17449912, 17982138, 19233134 and 1 more]; sphingomyelin d18:1(1+).